Curated chemical-gene interactions, Comparative Toxicogenomics Database (part 10 of 14)
Organism: Homo sapiens

- [Gasoline results in increased abundance of [Particulate Matter co-treated with the compound]] which results in decreased expression of PLK4 mRNA (PMID 29432896)
- [[Gasoline co-treated with 1-Butanol] results in increased abundance of [Particulate Matter co-treated with the compound]] which results in decreased expression of PLOD1 mRNA (PMID 29432896)
- [[Gasoline co-treated with 1-Butanol] results in increased abundance of [Particulate Matter co-treated with the compound]] which results in decreased expression of PLOD2 mRNA (PMID 29432896)
- [[Gasoline co-treated with Ethanol] results in increased abundance of [Particulate Matter co-treated with the compound]] which results in decreased expression of PLOD2 mRNA (PMID 29432896)
- [[Gasoline co-treated with 1-Butanol] results in increased abundance of [Particulate Matter co-treated with the compound]] which results in increased expression of PLTP mRNA (PMID 29432896)
- [[Gasoline co-treated with Ethanol] results in increased abundance of [Particulate Matter co-treated with the compound]] which results in increased expression of PLTP mRNA (PMID 29432896)
- [[Gasoline co-treated with isobutyl alcohol] results in increased abundance of [Particulate Matter co-treated with the compound]] which results in increased expression of PLXNB2 mRNA (PMID 29432896)
- [Gasoline results in increased abundance of [Particulate Matter co-treated with the compound]] which results in decreased expression of PMP22 mRNA (PMID 29432896)
- [[Gasoline co-treated with 1-Butanol] results in increased abundance of [Particulate Matter co-treated with the compound]] which results in decreased expression of PNMA2 mRNA (PMID 29432896)
- [[Gasoline co-treated with isobutyl alcohol] results in increased abundance of [Particulate Matter co-treated with the compound]] which results in decreased expression of POC1A mRNA (PMID 29432896)
- [[Gasoline co-treated with Ethanol] results in increased abundance of [Particulate Matter co-treated with the compound]] which results in decreased expression of POGLUT1 mRNA (PMID 29432896)
- [[Gasoline co-treated with isobutyl alcohol] results in increased abundance of [Particulate Matter co-treated with the compound]] which results in increased expression of POGLUT3 mRNA (PMID 29432896)
- [[Gasoline co-treated with isobutyl alcohol] results in increased abundance of [Particulate Matter co-treated with the compound]] which results in decreased expression of POLE2 mRNA (PMID 29432896)
- [[Gasoline co-treated with isobutyl alcohol] results in increased abundance of [Particulate Matter co-treated with the compound]] which results in decreased expression of POLR3K mRNA (PMID 29432896)
- PON1 gene polymorphism results in increased susceptibility to the compound (PMID 16323636)
- [[Gasoline co-treated with isobutyl alcohol] results in increased abundance of [Particulate Matter co-treated with the compound]] which results in decreased expression of POP5 mRNA (PMID 29432896)
- [[Gasoline co-treated with 1-Butanol] results in increased abundance of [Particulate Matter co-treated with the compound]] which results in increased expression of POTEF mRNA (PMID 29432896)
- [Gasoline results in increased abundance of [Particulate Matter co-treated with the compound]] which results in increased expression of POTEF mRNA (PMID 29432896)
- [[Gasoline co-treated with 1-Butanol] results in increased abundance of [Particulate Matter co-treated with the compound]] which results in decreased expression of PPARGC1A mRNA (PMID 29432896)
- [[Gasoline co-treated with isobutyl alcohol] results in increased abundance of [Particulate Matter co-treated with the compound]] which results in decreased expression of PPARGC1A mRNA (PMID 29432896)
- [[Gasoline co-treated with 1-Butanol] results in increased abundance of [Particulate Matter co-treated with the compound]] which results in decreased expression of PPIAP78 mRNA (PMID 29432896)
- [Gasoline results in increased abundance of [Particulate Matter co-treated with the compound]] which results in decreased expression of PPIAP78 mRNA (PMID 29432896)
- [[Gasoline co-treated with isobutyl alcohol] results in increased abundance of [Particulate Matter co-treated with the compound]] which results in decreased expression of PPIC mRNA (PMID 29432896)
- [[Gasoline co-treated with 1-Butanol] results in increased abundance of [Particulate Matter co-treated with the compound]] which results in decreased expression of PPIL3 mRNA (PMID 29432896)
- [[Gasoline co-treated with Ethanol] results in increased abundance of [Particulate Matter co-treated with the compound]] which results in decreased expression of PPIL3 mRNA (PMID 29432896)
- [[Gasoline co-treated with isobutyl alcohol] results in increased abundance of [Particulate Matter co-treated with the compound]] which results in decreased expression of PPIL3 mRNA (PMID 29432896)
- [Gasoline results in increased abundance of [Particulate Matter co-treated with the compound]] which results in decreased expression of PPIL3 mRNA (PMID 29432896)
- [[Gasoline co-treated with 1-Butanol] results in increased abundance of [Particulate Matter co-treated with the compound]] which results in decreased expression of PPL mRNA (PMID 29432896)
- [Gasoline results in increased abundance of [Particulate Matter co-treated with the compound]] which results in decreased expression of PPL mRNA (PMID 29432896)
- [[Gasoline co-treated with Ethanol] results in increased abundance of [Particulate Matter co-treated with the compound]] which results in decreased expression of PPM1B mRNA (PMID 29432896)
- [[Gasoline co-treated with Ethanol] results in increased abundance of [Particulate Matter co-treated with the compound]] which results in increased expression of PPP1R14C mRNA (PMID 29432896)
- [[Gasoline co-treated with isobutyl alcohol] results in increased abundance of [Particulate Matter co-treated with the compound]] which results in increased expression of PPP1R14C mRNA (PMID 29432896)
- [Gasoline results in increased abundance of [Particulate Matter co-treated with the compound]] which results in increased expression of PPP1R14C mRNA (PMID 29432896)
- [[Gasoline co-treated with 1-Butanol] results in increased abundance of [Particulate Matter co-treated with the compound]] which results in increased expression of PPP1R15A mRNA (PMID 29432896)
- [[Gasoline co-treated with Ethanol] results in increased abundance of [Particulate Matter co-treated with the compound]] which results in increased expression of PPP1R15A mRNA (PMID 29432896)
- [Gasoline results in increased abundance of [Particulate Matter co-treated with the compound]] which results in increased expression of PPP1R15A mRNA (PMID 29432896)
- [[Gasoline co-treated with 1-Butanol] results in increased abundance of [Particulate Matter co-treated with the compound]] which results in increased expression of PPP2R1A mRNA (PMID 29432896)
- [[Gasoline co-treated with 1-Butanol] results in increased abundance of [Particulate Matter co-treated with the compound]] which results in decreased expression of PPP6R2 mRNA (PMID 29432896)
- [[Gasoline co-treated with isobutyl alcohol] results in increased abundance of [Particulate Matter co-treated with the compound]] which results in decreased expression of PPP6R2 mRNA (PMID 29432896)
- [[Gasoline co-treated with 1-Butanol] results in increased abundance of [Particulate Matter co-treated with the compound]] which results in decreased expression of PPWD1 mRNA (PMID 29432896)
- [[Gasoline co-treated with Ethanol] results in increased abundance of [Particulate Matter co-treated with the compound]] which results in decreased expression of PPWD1 mRNA (PMID 29432896)
- [[Gasoline co-treated with isobutyl alcohol] results in increased abundance of [Particulate Matter co-treated with the compound]] which results in decreased expression of PPWD1 mRNA (PMID 29432896)
- [Gasoline results in increased abundance of [Particulate Matter co-treated with the compound]] which results in decreased expression of PPWD1 mRNA (PMID 29432896)
- [[Gasoline co-treated with 1-Butanol] results in increased abundance of [Particulate Matter co-treated with the compound]] which results in increased expression of PRAG1 mRNA (PMID 29432896)
- [[Gasoline co-treated with 1-Butanol] results in increased abundance of [Particulate Matter co-treated with the compound]] which results in decreased expression of PRICKLE1 mRNA (PMID 29432896)
- [[Gasoline co-treated with Ethanol] results in increased abundance of [Particulate Matter co-treated with the compound]] which results in decreased expression of PRICKLE1 mRNA (PMID 29432896)
- [[Gasoline co-treated with isobutyl alcohol] results in increased abundance of [Particulate Matter co-treated with the compound]] which results in decreased expression of PRICKLE1 mRNA (PMID 29432896)
- [Gasoline results in increased abundance of [Particulate Matter co-treated with the compound]] which results in decreased expression of PRICKLE1 mRNA (PMID 29432896)
- [[Gasoline co-treated with 1-Butanol] results in increased abundance of [Particulate Matter co-treated with the compound]] which results in increased expression of PRKCSH mRNA (PMID 29432896)
- [[Gasoline co-treated with 1-Butanol] results in increased abundance of [Particulate Matter co-treated with the compound]] which results in decreased expression of PROSER2 mRNA (PMID 29432896)
- [[Gasoline co-treated with 1-Butanol] results in increased abundance of [Particulate Matter co-treated with the compound]] which results in decreased expression of PRPS1 mRNA (PMID 29432896)
- [[Gasoline co-treated with 1-Butanol] results in increased abundance of [Particulate Matter co-treated with the compound]] which results in decreased expression of PRR5L mRNA (PMID 29432896)
- [[Gasoline co-treated with 1-Butanol] results in increased abundance of [Particulate Matter co-treated with the compound]] which results in increased expression of PRR7 mRNA (PMID 29432896)
- [[Gasoline co-treated with Ethanol] results in increased abundance of [Particulate Matter co-treated with the compound]] which results in decreased expression of PRRC2C mRNA (PMID 29432896)
- [[Gasoline co-treated with 1-Butanol] results in increased abundance of [Particulate Matter co-treated with the compound]] which results in decreased expression of PRSS23 mRNA (PMID 29432896)
- [[Gasoline co-treated with Ethanol] results in increased abundance of [Particulate Matter co-treated with the compound]] which results in decreased expression of PRSS23 mRNA (PMID 29432896)
- [Gasoline results in increased abundance of [Particulate Matter co-treated with the compound]] which results in decreased expression of PRSS23 mRNA (PMID 29432896)
- [[Gasoline co-treated with 1-Butanol] results in increased abundance of [Particulate Matter co-treated with the compound]] which results in increased expression of PSAT1 mRNA (PMID 29432896)
- [[Gasoline co-treated with Ethanol] results in increased abundance of [Particulate Matter co-treated with the compound]] which results in increased expression of PSAT1 mRNA (PMID 29432896)
- [Gasoline results in increased abundance of [Particulate Matter co-treated with the compound]] which results in increased expression of PSAT1 mRNA (PMID 29432896)
- [[Gasoline co-treated with 1-Butanol] results in increased abundance of [Particulate Matter co-treated with the compound]] which results in increased expression of PSAT1P3 mRNA (PMID 29432896)
- [[Gasoline co-treated with isobutyl alcohol] results in increased abundance of [Particulate Matter co-treated with the compound]] which results in decreased expression of PSMB10 mRNA (PMID 29432896)
- [[Gasoline co-treated with isobutyl alcohol] results in increased abundance of [Particulate Matter co-treated with the compound]] which results in decreased expression of PSMB6 mRNA (PMID 29432896)
- [Gasoline results in increased abundance of [Particulate Matter co-treated with the compound]] which results in increased expression of PSMD12 mRNA (PMID 29432896)
- [[Gasoline co-treated with isobutyl alcohol] results in increased abundance of [Particulate Matter co-treated with the compound]] which results in decreased expression of PSMG4 mRNA (PMID 29432896)
- [[Gasoline co-treated with 1-Butanol] results in increased abundance of [Particulate Matter co-treated with the compound]] which results in increased expression of PSPH mRNA (PMID 29432896)
- [Gasoline results in increased abundance of [Particulate Matter co-treated with the compound]] which results in increased expression of PSPH mRNA (PMID 29432896)
- [[Gasoline co-treated with 1-Butanol] results in increased abundance of [Particulate Matter co-treated with the compound]] which results in decreased expression of PSRC1 mRNA (PMID 29432896)
- [[Gasoline co-treated with isobutyl alcohol] results in increased abundance of [Particulate Matter co-treated with the compound]] which results in increased expression of PSTPIP2 mRNA (PMID 29432896)
- [[Gasoline co-treated with 1-Butanol] results in increased abundance of [Particulate Matter co-treated with the compound]] which results in increased expression of PTGES mRNA (PMID 29432896)
- [[Gasoline co-treated with Ethanol] results in increased abundance of [Particulate Matter co-treated with the compound]] which results in increased expression of PTGES mRNA (PMID 29432896)
- [[Gasoline co-treated with isobutyl alcohol] results in increased abundance of [Particulate Matter co-treated with the compound]] which results in increased expression of PTGES mRNA (PMID 29432896)
- [Gasoline results in increased abundance of [Particulate Matter co-treated with the compound]] which results in increased expression of PTGES mRNA (PMID 29432896)
- [[Gasoline co-treated with 1-Butanol] results in increased abundance of [Particulate Matter co-treated with the compound]] which results in decreased expression of PTGR2 mRNA (PMID 29432896)
- [Gasoline results in increased abundance of [Particulate Matter co-treated with the compound]] which results in decreased expression of PTGR2 mRNA (PMID 29432896)
- [[Gasoline co-treated with 1-Butanol] results in increased abundance of [Particulate Matter co-treated with the compound]] which results in increased expression of PTHLH mRNA (PMID 29432896)
- [[Gasoline co-treated with Ethanol] results in increased abundance of [Particulate Matter co-treated with the compound]] which results in increased expression of PTHLH mRNA (PMID 29432896)
- [Gasoline results in increased abundance of [Particulate Matter co-treated with the compound]] which results in increased expression of PTHLH mRNA (PMID 29432896)
- [[Gasoline co-treated with Ethanol] results in increased abundance of [Particulate Matter co-treated with the compound]] which results in decreased expression of PTK2 mRNA (PMID 29432896)
- [Gasoline results in increased abundance of [Particulate Matter co-treated with the compound]] which results in decreased expression of PTK2 mRNA (PMID 29432896)
- [[Gasoline co-treated with 1-Butanol] results in increased abundance of [Particulate Matter co-treated with the compound]] which results in increased expression of PTMS mRNA (PMID 29432896)
- [[Gasoline co-treated with 1-Butanol] results in increased abundance of [Particulate Matter co-treated with the compound]] which results in increased expression of PTPRE mRNA (PMID 29432896)
- [[Gasoline co-treated with isobutyl alcohol] results in increased abundance of [Particulate Matter co-treated with the compound]] which results in increased expression of PTPRE mRNA (PMID 29432896)
- [Gasoline results in increased abundance of [Particulate Matter co-treated with the compound]] which results in increased expression of PTPRE mRNA (PMID 29432896)
- [[Gasoline co-treated with isobutyl alcohol] results in increased abundance of [Particulate Matter co-treated with the compound]] which results in decreased expression of PTTG1 mRNA (PMID 29432896)
- [[Gasoline co-treated with 1-Butanol] results in increased abundance of [Particulate Matter co-treated with the compound]] which results in increased expression of PXDC1 mRNA (PMID 29432896)
- [[Gasoline co-treated with 1-Butanol] results in increased abundance of [Particulate Matter co-treated with the compound]] which results in increased expression of PYCARD mRNA (PMID 29432896)
- [[Gasoline co-treated with Ethanol] results in increased abundance of [Particulate Matter co-treated with the compound]] which results in increased expression of PYCARD mRNA (PMID 29432896)
- [[Gasoline co-treated with isobutyl alcohol] results in increased abundance of [Particulate Matter co-treated with the compound]] which results in increased expression of PYCARD mRNA (PMID 29432896)
- [Gasoline results in increased abundance of [Particulate Matter co-treated with the compound]] which results in increased expression of QRFPR mRNA (PMID 29432896)
- [[Gasoline co-treated with isobutyl alcohol] results in increased abundance of [Particulate Matter co-treated with the compound]] which results in decreased expression of QRICH1 mRNA (PMID 29432896)
- [[Gasoline co-treated with 1-Butanol] results in increased abundance of [Particulate Matter co-treated with the compound]] which results in increased expression of QSOX2 mRNA (PMID 29432896)
- [[Gasoline co-treated with 1-Butanol] results in increased abundance of [Particulate Matter co-treated with the compound]] which results in increased expression of R3HDM4 mRNA (PMID 29432896)
- [[Gasoline co-treated with Ethanol] results in increased abundance of [Particulate Matter co-treated with the compound]] which results in decreased expression of RAB11FIP1 mRNA (PMID 29432896)
- [Gasoline results in increased abundance of [Particulate Matter co-treated with the compound]] which results in decreased expression of RAB11FIP1 mRNA (PMID 29432896)
- [[Gasoline co-treated with 1-Butanol] results in increased abundance of [Particulate Matter co-treated with the compound]] which results in increased expression of RAB25 mRNA (PMID 29432896)
- [[Gasoline co-treated with Ethanol] results in increased abundance of [Particulate Matter co-treated with the compound]] which results in increased expression of RAB25 mRNA (PMID 29432896)
- [[Gasoline co-treated with isobutyl alcohol] results in increased abundance of [Particulate Matter co-treated with the compound]] which results in increased expression of RAB25 mRNA (PMID 29432896)
- [Gasoline results in increased abundance of [Particulate Matter co-treated with the compound]] which results in increased expression of RAB25 mRNA (PMID 29432896)
- [[Gasoline co-treated with 1-Butanol] results in increased abundance of [Particulate Matter co-treated with the compound]] which results in increased expression of RAB38 mRNA (PMID 29432896)
- [[Gasoline co-treated with isobutyl alcohol] results in increased abundance of [Particulate Matter co-treated with the compound]] which results in increased expression of RAB38 mRNA (PMID 29432896)
- [Gasoline results in increased abundance of [Particulate Matter co-treated with the compound]] which results in increased expression of RAB38 mRNA (PMID 29432896)
- [[Gasoline co-treated with 1-Butanol] results in increased abundance of [Particulate Matter co-treated with the compound]] which results in decreased expression of RAB40C mRNA (PMID 29432896)
- [[Gasoline co-treated with 1-Butanol] results in increased abundance of [Particulate Matter co-treated with the compound]] which results in increased expression of RAB5C mRNA (PMID 29432896)
- [[Gasoline co-treated with isobutyl alcohol] results in increased abundance of [Particulate Matter co-treated with the compound]] which results in decreased expression of RAB8A mRNA (PMID 29432896)
- [Gasoline results in increased abundance of [Particulate Matter co-treated with the compound]] which results in increased expression of RABL6 mRNA (PMID 29432896)
- [[Gasoline co-treated with 1-Butanol] results in increased abundance of [Particulate Matter co-treated with the compound]] which results in increased expression of RAC2 mRNA (PMID 29432896)
- [[Gasoline co-treated with isobutyl alcohol] results in increased abundance of [Particulate Matter co-treated with the compound]] which results in increased expression of RAD23B mRNA (PMID 29432896)
- [[Gasoline co-treated with Ethanol] results in increased abundance of [Particulate Matter co-treated with the compound]] which results in decreased expression of RAD51C mRNA (PMID 29432896)
- [[Gasoline co-treated with 1-Butanol] results in increased abundance of [Particulate Matter co-treated with the compound]] which results in increased expression of RAI1 mRNA (PMID 29432896)
- [Gasoline results in increased abundance of [Particulate Matter co-treated with the compound]] which results in increased expression of RAI1 mRNA (PMID 29432896)
- [[Gasoline co-treated with Ethanol] results in increased abundance of [Particulate Matter co-treated with the compound]] which results in increased expression of RALY mRNA (PMID 29432896)
- [[Gasoline co-treated with 1-Butanol] results in increased abundance of [Particulate Matter co-treated with the compound]] which results in increased expression of RAP1GAP2 mRNA (PMID 29432896)
- [Gasoline results in increased abundance of [Particulate Matter co-treated with the compound]] which results in increased expression of RAP1GAP2 mRNA (PMID 29432896)
- [[Gasoline co-treated with 1-Butanol] results in increased abundance of [Particulate Matter co-treated with the compound]] which results in decreased expression of RAP2A mRNA (PMID 29432896)
- [[Gasoline co-treated with 1-Butanol] results in increased abundance of [Particulate Matter co-treated with the compound]] which results in increased expression of RASIP1 mRNA (PMID 29432896)
- [[Gasoline co-treated with Ethanol] results in increased abundance of [Particulate Matter co-treated with the compound]] which results in increased expression of RASIP1 mRNA (PMID 29432896)
- [[Gasoline co-treated with isobutyl alcohol] results in increased abundance of [Particulate Matter co-treated with the compound]] which results in increased expression of RASIP1 mRNA (PMID 29432896)
- [Gasoline results in increased abundance of [Particulate Matter co-treated with the compound]] which results in increased expression of RASIP1 mRNA (PMID 29432896)
- [[Gasoline co-treated with Ethanol] results in increased abundance of [Particulate Matter co-treated with the compound]] which results in decreased expression of RBBP8 mRNA (PMID 29432896)
- [[Gasoline co-treated with 1-Butanol] results in increased abundance of [Particulate Matter co-treated with the compound]] which results in increased expression of RBCK1 mRNA (PMID 29432896)
- [[Gasoline co-treated with isobutyl alcohol] results in increased abundance of [Particulate Matter co-treated with the compound]] which results in increased expression of RBCK1 mRNA (PMID 29432896)
- [[Gasoline co-treated with 1-Butanol] results in increased abundance of [Particulate Matter co-treated with the compound]] which results in decreased expression of RBIS mRNA (PMID 29432896)
- [[Gasoline co-treated with 1-Butanol] results in increased abundance of [Particulate Matter co-treated with the compound]] which results in decreased expression of RBM12 mRNA (PMID 29432896)
- [Gasoline results in increased abundance of [Particulate Matter co-treated with the compound]] which results in decreased expression of RBM14 mRNA (PMID 29432896)
- [[Gasoline co-treated with isobutyl alcohol] results in increased abundance of [Particulate Matter co-treated with the compound]] which results in decreased expression of RBM33 mRNA (PMID 29432896)
- [[Gasoline co-treated with 1-Butanol] results in increased abundance of [Particulate Matter co-treated with the compound]] which results in decreased expression of RBM4B mRNA (PMID 29432896)
- [[Gasoline co-treated with isobutyl alcohol] results in increased abundance of [Particulate Matter co-treated with the compound]] which results in decreased expression of RBM5 mRNA (PMID 29432896)
- [[Gasoline co-treated with isobutyl alcohol] results in increased abundance of [Particulate Matter co-treated with the compound]] which results in decreased expression of RBMS1 mRNA (PMID 29432896)
- [[Gasoline co-treated with Ethanol] results in increased abundance of [Particulate Matter co-treated with the compound]] which results in decreased expression of RCOR3 mRNA (PMID 29432896)
- [[Gasoline co-treated with Ethanol] results in increased abundance of [Particulate Matter co-treated with the compound]] which results in decreased expression of RECQL mRNA (PMID 29432896)
- [[Gasoline co-treated with isobutyl alcohol] results in increased abundance of [Particulate Matter co-treated with the compound]] which results in increased expression of RER1 mRNA (PMID 29432896)
- [[Gasoline co-treated with 1-Butanol] results in increased abundance of [Particulate Matter co-treated with the compound]] which results in increased expression of RERE mRNA (PMID 29432896)
- [Gasoline results in increased abundance of [Particulate Matter co-treated with the compound]] which results in increased expression of RERE mRNA (PMID 29432896)
- [[Gasoline co-treated with 1-Butanol] results in increased abundance of [Particulate Matter co-treated with the compound]] which results in decreased expression of REXO4 mRNA (PMID 29432896)
- [[Gasoline co-treated with Ethanol] results in increased abundance of [Particulate Matter co-treated with the compound]] which results in decreased expression of RFC4 mRNA (PMID 29432896)
- [[Gasoline co-treated with 1-Butanol] results in increased abundance of [Particulate Matter co-treated with the compound]] which results in increased expression of RFNG mRNA (PMID 29432896)
- [[Gasoline co-treated with 1-Butanol] results in increased abundance of [Particulate Matter co-treated with the compound]] which results in decreased expression of RFTN1 mRNA (PMID 29432896)
- [[Gasoline co-treated with 1-Butanol] results in increased abundance of [Particulate Matter co-treated with the compound]] which results in decreased expression of RFX7 mRNA (PMID 29432896)
- [[Gasoline co-treated with isobutyl alcohol] results in increased abundance of [Particulate Matter co-treated with the compound]] which results in decreased expression of RFXANK mRNA (PMID 29432896)
- [[Gasoline co-treated with 1-Butanol] results in increased abundance of [Particulate Matter co-treated with the compound]] which results in decreased expression of RGCC mRNA (PMID 29432896)
- [[Gasoline co-treated with Ethanol] results in increased abundance of [Particulate Matter co-treated with the compound]] which results in decreased expression of RGCC mRNA (PMID 29432896)
- [Gasoline results in increased abundance of [Particulate Matter co-treated with the compound]] which results in decreased expression of RGCC mRNA (PMID 29432896)
- [[Gasoline co-treated with isobutyl alcohol] results in increased abundance of [Particulate Matter co-treated with the compound]] which results in decreased expression of RGL1 mRNA (PMID 29432896)
- [Gasoline results in increased abundance of [Particulate Matter co-treated with the compound]] which results in decreased expression of RGL1 mRNA (PMID 29432896)
- [Gasoline results in increased abundance of [Particulate Matter co-treated with the compound]] which results in increased expression of RGS12 mRNA (PMID 29432896)
- [[Gasoline co-treated with isobutyl alcohol] results in increased abundance of [Particulate Matter co-treated with the compound]] which results in decreased expression of RGS17 mRNA (PMID 29432896)
- [[Gasoline co-treated with 1-Butanol] results in increased abundance of [Particulate Matter co-treated with the compound]] which results in increased expression of RGS20 mRNA (PMID 29432896)
- [[Gasoline co-treated with Ethanol] results in increased abundance of [Particulate Matter co-treated with the compound]] which results in increased expression of RGS20 mRNA (PMID 29432896)
- [[Gasoline co-treated with isobutyl alcohol] results in increased abundance of [Particulate Matter co-treated with the compound]] which results in increased expression of RGS20 mRNA (PMID 29432896)
- [[Gasoline co-treated with 1-Butanol] results in increased abundance of [Particulate Matter co-treated with the compound]] which results in increased expression of RGS4 mRNA (PMID 29432896)
- [[Gasoline co-treated with isobutyl alcohol] results in increased abundance of [Particulate Matter co-treated with the compound]] which results in increased expression of RHEB mRNA (PMID 29432896)

Compound: Polycyclic Aromatic Hydrocarbons (MeSH D011084)
